MNXR171459: reaction in the MetaNetX namespace

Reaction: N(6),N(6),N(6)-trimethyl-L-lysyl(4)-[histone H3] (MNXM1091099) + 2-oxoglutarate (MNXM1368744) + O2 (MNXM735438) = N(6),N(6)-dimethyl-L-lysyl(4)-[histone H3] (MNXM1091102) + formaldehyde (MNXM1364673) + CO2 (MNXM13) + succinate (MNXM25)
Not balanced or not checked.
Compounds:
- N(6),N(6),N(6)-trimethyl-L-lysyl(4)-[histone H3] (MNXM1091099; rheaG:15537)
- 2-oxoglutarate (MNXM1368744; chebi:16810), C5H4O5, charge -2, SMILES O=C([O-])CCC(=O)C(=O)[O-]
- O2 (MNXM735438; chebi:15379), O2, charge 0, SMILES O=O
- N(6),N(6)-dimethyl-L-lysyl(4)-[histone H3] (MNXM1091102; rheaG:15540)
- formaldehyde (MNXM1364673; chebi:16842), CH2O, charge 0, SMILES [H]C([H])=O
- CO2 (MNXM13; chebi:16526), CO2, charge 0, SMILES O=C=O
- succinate (MNXM25; chebi:30031), C4H4O4, charge -2, SMILES O=C([O-])CCC(=O)[O-]

The same reaction in each source database:
- Rhea 60212: N(6),N(6),N(6)-trimethyl-L-lysyl(4)-[histone H3] + 2-oxoglutarate + O2 = N(6),N(6)-dimethyl-L-lysyl(4)-[histone H3] + formaldehyde + succinate + CO2
